FRG1HP (Homo sapiens): relations recorded in Comparative Toxicogenomics Database

FRG1HP is affected by 17beta-estradiol [PMID 31614463]; Lactic Acid [PMID 30851411]; N,N-diethyl-m-toluamide [PMID 28991164]; fipronil [PMID 28991164]; sunitinib [PMID 31533062].